A compound

Properties:
  Formula: C21H25NO3
  Exact mass: 339.1834
  Mol weight: 339.4281

This compound is 3-(2-Propenyloxy)estra-1,3,5(10)-triene-16,17-dione 16-oxime.
KEGG compound C15014

Cross-references:
  PubChem: 17396011
  ChEBI: 79537
  NIKKAJI: J2.791.534E
